MNXR207144: reaction in the MetaNetX namespace

Reaction: (S)-carnitine [side 1] + O-hexadecanoyl-(R)-carnitine [side 2] = (S)-carnitine [side 2] + O-hexadecanoyl-(R)-carnitine [side 1]
Mass and charge balanced. Transport between compartments.
Compounds:
- (S)-carnitine (MNXM1105736; chebi:11060), C7H15NO3, charge 0, SMILES C[N+](C)(C)C[C@@H](O)CC(=O)[O-]
- O-hexadecanoyl-(R)-carnitine (MNXM730425; chebi:17490), C23H45NO4, charge 0, SMILES CCCCCCCCCCCCCCCC(=O)O[C@H](CC(=O)[O-])C[N+](C)(C)C

The same reaction in each source database:
- VMH r0998: L-Carnitine [cytosol] + L-palmitoylcarnitine [endoplasmic reticulum] => L-palmitoylcarnitine [cytosol] + L-Carnitine [endoplasmic reticulum]
- VMH r0999: L-Carnitine [cytosol] + L-palmitoylcarnitine [peroxisome] => L-palmitoylcarnitine [cytosol] + L-Carnitine [peroxisome]
- VMH r1000: L-Carnitine [cytosol] + Hexadecenoyl carnitine [endoplasmic reticulum] => Hexadecenoyl carnitine [cytosol] + L-Carnitine [endoplasmic reticulum]
- VMH r1001: L-Carnitine [cytosol] + Hexadecenoyl carnitine [mitochondrion] => L-Carnitine [mitochondrion] + Hexadecenoyl carnitine [cytosol]
- VMH r2435: L-Carnitine [mitochondrion] + L-palmitoylcarnitine [cytosol] => L-Carnitine [cytosol] + L-palmitoylcarnitine [mitochondrion]
